MNXR121352: reaction in the MetaNetX namespace

Reaction: UDP (MNXM1102128) + N-acetyl-alpha-D-glucosaminyl-phospho-ditrans,octacis-undecaprenol (MNXM163852) = UDP-N-acetyl-alpha-D-glucosamine (MNXM1104529) + di-trans,octa-cis-undecaprenyl phosphate (MNXM1372532)
Mass and charge balanced.
Compounds:
- UDP (MNXM1102128; chebi:58223), C9H11N2O12P2, charge -3, SMILES O=C1C=CN([C@@H]2O[C@H](COP(=O)([O-])OP(=O)([O-])[O-])[C@@H](O)[C@H]2O)C(=O)N1
- N-acetyl-alpha-D-glucosaminyl-phospho-ditrans,octacis-undecaprenol (MNXM163852; metacycM:CPD-19317), C63H103NO9P, charge -1, SMILES CC(=O)N[C@H]1[C@@H](OP(=O)([O-])OC/C=C(/C)CC/C=C(/C)CC/C=C(/C)CC/C=C(/C)CC/C=C(/C)CC/C=C(/C)CC/C=C(/C)CC/C=C(/C)CC/C=C(\C)CC/C=C(\C)CCC=C(C)C)O[C@H](CO)[C@@H](O)[C@@H]1O
- UDP-N-acetyl-alpha-D-glucosamine (MNXM1104529; chebi:57705), C17H25N3O17P2, charge -2, SMILES CC(=O)N[C@H]1[C@@H](OP(=O)([O-])OP(=O)([O-])OC[C@H]2O[C@@H](N3C=CC(=O)NC3=O)[C@H](O)[C@@H]2O)O[C@H](CO)[C@@H](O)[C@@H]1O
- di-trans,octa-cis-undecaprenyl phosphate (MNXM1372532; chebi:60392), C55H89O4P, charge -2, SMILES CC(C)=CCC/C(C)=C/CC/C(C)=C/CC/C(C)=C\CC/C(C)=C\CC/C(C)=C\CC/C(C)=C\CC/C(C)=C\CC/C(C)=C\CC/C(C)=C\CC/C(C)=C\COP(=O)([O-])[O-]
EC numbers: 2.4.2

The same reaction in each source database:
- MetaCyc RXN-18036: UDP-N-acetyl-alpha-D-glucosamine + di-trans,octa-cis-undecaprenyl phosphate => N-acetyl-alpha-D-glucosaminyl-phospho-ditrans,octacis-undecaprenol + UDP
- ModelSEED rxn47336: UDP-N-acetylglucosamine + H+ + di-trans,poly-cis-Undecaprenyl phosphate = UDP + C55-P-GlcNAc
